Relations of Homo sapiens MIR3168 in Comparative Toxicogenomics Database, through Pathway Commons

MIR3168 is affected by sodium arsenite [PMID 28972549].